One subsystem of OptFlux repository model iOD907, a genome-scale metabolic model of Kluyveromyces lactis NRRL Y-1140: 4 reactions and 1 gene.

1. R01090 C3 (L-Leucine+2-Oxoglutarate<=>4-Methyl-2-oxopentanoate+L-Glutamate), EC 2.6.1.42, 2.6.1.6
   C00026 2-Oxoglutarate + C00123 L-Leucine <=> C00233 4-Methyl-2-oxopentanoate + C00025 L-Glutamate  (cytoplasmic)
   Genes: BAT1_KLULA_KLLA0A10307g

2. R02199 C3 (L-Isoleucine+2-Oxoglutarate<=>(S)-3-Methyl-2-oxopentanoicacid+L-Glutamate), EC 2.6.1.42
   C00026 2-Oxoglutarate + C00407 L-Isoleucine <=> C00671_(S)-3-Methyl-2-oxopentanoic acid_C6H10O3 + C00025 L-Glutamate  (cytoplasmic)
   Genes: BAT1_KLULA_KLLA0A10307g

3. R02199 C4 (L-Isoleucine+2-Oxoglutarate<=>(S)-3-Methyl-2-oxopentanoicacid+L-Glutamate), EC 2.6.1.42
   C00026 2-Oxoglutarate + C00407 L-Isoleucine <=> C00025 L-Glutamate + C00671_(S)-3-Methyl-2-oxopentanoic acid_C6H10O3  (mitochondrial)
   Genes: BAT1_KLULA_KLLA0A10307g

4. R01090 C4 (L-Leucine+2-Oxoglutarate<=>4-Methyl-2-oxopentanoate+L-Glutamate), EC 2.6.1.42
   C00026 2-Oxoglutarate + C00123 L-Leucine <=> C00233 4-Methyl-2-oxopentanoate + C00025 L-Glutamate  (mitochondrial)
   Genes: BAT1_KLULA_KLLA0A10307g

Subsystem: Glucosinolate biosynthesis and Valine, leucine and isoleucine biosynthesis and Valine, leucine and isoleucine degradation